Cytosine methylation/demethylation cycle
Sex and Race-Related DNA Methylation Changes in Hepatocellular Carcinoma. Wenrui Ye, et al. Int J Mol Sci. 2021 Apr;22(8):3820. PMC8067720, F1

Cytosine methylation/demethylation cycle. Cytosine (C) can be modified by DNA methyltransferases (DNMT) at the 5 position to generate 5-methylcytosine (5mC). 5mC may be sequentially oxidized by Ten Eleven Translocation methylcytosine dioxygenase (TET) to generate first 5-hydroxymethylcytosine (5hmC), and then 5-formylcytosine (5fC) and 5-carboxycytosine (5caC). Alternatively, 5mC or 5hmC may be deaminated by cytidine deaminase (CDA) to generate thymidine (T) or 5-hydroxymethyluracil (5hmU), respectively. The base excision repair pathway (BER), along with thymine DNA glycosylase (TDG) and single-strand-selective monofunctional uracil-DNA glycosylase (SMUG1), is required for re-generation of cytosine.
